Jadomycin A (cpd19943) in ModelSEED biochemistry

formula C24H21NO6, charge 0, mass 419.0; SMILES CC[C@H](C)[C@H]1C(=O)O[C@H]2c3cc(C)cc(O)c3C3=C(C(=O)c4c(O)cccc4C3=O)N12; InChIKey AVMSKCRHMKXYOO-JNVIWZAMSA-N

Synonyms: (3aS)-jadomycin A; Jadomycin B aglycon

KEGG C18680; MetaCyc CPD-12938

Formed in:
- L-Isoleucine + 2,3-Dehydro-UWM6 => H2O + CO2 + Jadomycin A (rxn16185)
- H2O [inside] + ATP [inside] + Jadomycin A [inside] => ADP [inside] + Phosphate [inside] + H+ [inside] + Jadomycin A [outside] (rxn18716, EC 3.6.3.44)
- L-Isoleucine + 3-(2-formyl-6-hydroxy-4-methylphenyl)-8-hydroxy-1,4-dioxonaphthalene-2-carboxylate <=> H2O + CO2 + H+ + Jadomycin A (rxn22293)
Consumed in:
- Jadomycin A + NDP-L-digitoxose <=> Jadomycin B + Nucleoside-Diphosphates (rxn22300)
- Jadomycin A => Jadomycin B (rxn39746)
- Jadomycin A + dTDP-beta-L-digitoxose <=> H+ + dTDP + Jadomycin B (rxn46065)